Cell type: Metaxylem, protoxylem, seedling
Species: Zea mays
Database: GreenCells
Tissue: seedling

Published markers (3):
- Zm00001d002066:  -; https://doi.org/10.1016/j.cell.2021.04.014
- Zm00001d035689:  -; https://doi.org/10.1016/j.cell.2021.04.014
- Zm00001d011787:  -; https://doi.org/10.1016/j.cell.2021.04.014
